ModelSEED model template for microbial. Each reaction is followed by the functional roles that bring it into a model.

2 Phosphate + alpha-Maltose => H2O + 2 Glucose-1-phosphate (rxn15102; gapfilling)
2 Phosphate + Maltose => H2O + 2 Glucose-1-phosphate (rxn15103; gapfilling)
Glycerol => H2O + L-Lactaldehyde (rxn15106; gapfilling)
Glycerol => H2O + D-Lactaldehyde (rxn15107; gapfilling)
ATP + alpha-D-Ribose 5-phosphate => ADP + H+ + Ribose 1,5-bisphosphate (rxn15109; gapfilling)
Phosphate + ADPribose => ADP + H+ + alpha-D-Ribose 5-phosphate (rxn15111; gapfilling)
H2O + NADP + beta-D-Ribofuranose <=> NADPH + 2 H+ + D-Ribonate (rxn15117; gapfilling)
O2 + beta D-Galactose => H2O2 + D-galacto-Hexodialdose (rxn15134; gapfilling)
O2 + alpha-D-Galactose => H2O2 + D-galacto-Hexodialdose (rxn15135; gapfilling)
H2O + beta-Lactose => beta-D-Glucose + beta D-Galactose (rxn15136; gapfilling)
H2O + Melibiose => beta-D-Glucose + alpha-D-Galactose (rxn15138; conditional)
  requires: Alpha-galactosidase (EC 3.2.1.22)
dATP + alpha-D-Glucose => H+ + dADP + alpha-D-Glucose 6-phosphate (rxn15148; gapfilling)
dATP + beta-D-Glucose => H+ + dADP + beta-D-Glucose 6-phosphate (rxn15149; gapfilling)
D-Fructose + dATP => H+ + dADP + beta-D-Fructose 6-phosphate (rxn15150; gapfilling)
H2O + NAD + N-Acetyl-beta-D-glucosamine <=> NADH + 2 H+ + N-Acetyl-D-glucosaminate (rxn15156; gapfilling)
H2O + O2 + N-Acetyl-beta-D-glucosamine => H2O2 + H+ + N-Acetyl-D-glucosaminate (rxn15157; gapfilling)
UDP-galactose + N-Acetyl-beta-D-glucosamine <=> UDP + H+ + N-Acetyllactosamine (rxn15159; gapfilling)
Citrate <=> D-threo-Isocitric acid (rxn15171; gapfilling)
Citrate <=> D-erythro-Isocitric acid (rxn15172; gapfilling)
ITP + alpha-D-Mannose => H+ + IDP + D-mannose-6-phosphate (rxn15175; gapfilling)
ITP + beta-D-Mannose => H+ + IDP + D-mannose-6-phosphate (rxn15176; gapfilling)
dATP + alpha-D-Mannose => H+ + dADP + D-mannose-6-phosphate (rxn15180; gapfilling)
dATP + beta-D-Mannose => H+ + dADP + D-mannose-6-phosphate (rxn15181; gapfilling)
ATP + beta-Cellobiose => ADP + H+ + cellobiose 6-phoshate (rxn15196; gapfilling)
O2 + beta-Cellobiose => H2O2 + Cellobiose-1,5-lactone (rxn15198; gapfilling)
alpha-Cellobiose + A <=> Cellobiose-1,5-lactone + AH2 (rxn15199; gapfilling)
beta-Cellobiose + A <=> Cellobiose-1,5-lactone + AH2 (rxn15200; gapfilling)
beta-Cellobiose <=> D-Glucosyl-D-mannose (rxn15206; gapfilling)
H2O + Cholesteryl-beta-D-glucoside => Cholesterol + beta-D-Glucose (rxn15207; gapfilling)
H2O + Cholesteryl-beta-D-glucoside => Cholesterol + alpha-D-Glucose (rxn15208; gapfilling)
Acetyl-CoA + alpha-Maltose => CoA + Acetyl-maltose (rxn15223; gapfilling)
Acetyl-CoA + Maltose => CoA + Acetyl-maltose (rxn15224; gapfilling)
Maltose <=> TRHL (rxn15226; gapfilling)
D-Arabinose <=> alpha-D-Ribulose (rxn15227; gapfilling)
beta-Lactose + A <=> 3-Ketolactose + AH2 (rxn15232; gapfilling)
Acetyl-CoA + N-Acetyl-alpha-neuraminate => CoA + N-Acetyl-4-O-acetylneuraminate (rxn15258; gapfilling)
Acetyl-CoA + N-Acetyl-beta-neuraminate => CoA + N-Acetyl-4-O-acetylneuraminate (rxn15259; gapfilling)
Acetyl-CoA + N-Acetyl-alpha-neuraminate => CoA + N-Acetyl-7-O-acetylneuraminate (rxn15260; gapfilling)
Acetyl-CoA + N-Acetyl-beta-neuraminate => CoA + N-Acetyl-7-O-acetylneuraminate (rxn15261; gapfilling)
Acetyl-CoA + N-Acetyl-alpha-neuraminate => CoA + N-Acetyl-9-O-acetylneuraminate (rxn15262; gapfilling)
Acetyl-CoA + N-Acetyl-beta-neuraminate => CoA + N-Acetyl-9-O-acetylneuraminate (rxn15263; gapfilling)
H2O + O2 + beta-D-Glucosamine => H2O2 + H+ + Glucosaminate (rxn15285; gapfilling)
H2O + N-Sulfo-D-glucosamine => Sulfate + beta-D-Glucosamine (rxn15286; gapfilling)
ITP + beta-D-Glucosamine => H+ + IDP + D-Glucosamine phosphate (rxn15287; gapfilling)
dATP + beta-D-Glucosamine => H+ + dADP + D-Glucosamine phosphate (rxn15288; gapfilling)
H2O + NAD + galacturonate <=> NADH + 2 H+ + D-Mucic acid (rxn15291; gapfilling)
Pyruvate + D-3-Amino-isobutanoate <=> L-Alanine + (S)-Methylmalonate semialdehyde (rxn15297; gapfilling)
H2O + Starch => Maltose + Maltodextrin (rxn15300; gapfilling)
UDP-glucose + 3beta-Hydroxysterol <=> UDP + H+ + Sterol 3-beta-D-glucoside (rxn15301; gapfilling)
H2O + Steryl ester <=> 3beta-Hydroxysterol + Fatty acid (rxn15303; gapfilling)
Squalene 2,3-oxide => 3beta-Hydroxysterol (rxn15304; gapfilling)
GDP-glucose + alpha-D-Glucose 6-phosphate <=> GDP + H+ + Trehalose 6-phosphate (rxn15310; gapfilling)
GDP-glucose + beta-D-Glucose 6-phosphate <=> GDP + H+ + Trehalose 6-phosphate (rxn15311; gapfilling)
(R)-Acetoin + alpha-D-Ribose 5-phosphate <=> Acetaldehyde + 1-Deoxy-D-altro-heptulose 7-phosphate (rxn15320; gapfilling)
alpha-Cellobiose + C15602 <=> Cellobiose-1,5-lactone + p-Hydroquinone (rxn15322; gapfilling)
beta-Cellobiose + C15602 <=> Cellobiose-1,5-lactone + p-Hydroquinone (rxn15323; gapfilling)
NADP + (R)-1,2-Propanediol <=> NADPH + H+ + D-Lactaldehyde (rxn15346; gapfilling)
3beta-Hydroxysterol + 1,2-Diacyl-sn-glycerol <=> Glyceride + Steryl ester (rxn15353; gapfilling)
UDP-glucose + (S)-4-Hydroxymandelonitrile <=> UDP + H+ + Taxiphyllin (rxn15358; gapfilling)
L-Cysteine => L-Serine (rxn15366; gapfilling)
D-Cysteine => D-Serine (rxn15367; gapfilling)
HCN + D-Cysteine <=> H+ + H2S + L-3-Cyanoalanine (rxn15370; gapfilling)
2-Oxoglutarate + D-Ornithine <=> L-Glutamate + 2-Oxo-5-aminovalerate (rxn15394; gapfilling)
UDP-xylose + Flavonol 3-O-D-galactoside <=> UDP + H+ + Flavonol 3-O-D-xylosylglycoside (rxn15396; gapfilling)
H2O + 3-Hydroxyisobutyryl-CoA => CoA + H+ + (S)-3-Hydroxyisobutyrate (rxn15401; gapfilling)
H2O + GM3 => LacCer + N-Acetyl-alpha-neuraminate (rxn15404; conditional)
H2O + GM3 => LacCer + N-Acetyl-beta-neuraminate (rxn15405; conditional)
H2O + GA2 => LacCer + N-Acetyl-beta-D-galactosamine (rxn15406; conditional)
H2O + Trihexosylceramide => beta D-Galactose + LacCer (rxn15415; gapfilling)
H2O + Trihexosylceramide => alpha-D-Galactose + LacCer (rxn15416; gapfilling)
3-Oxo-5beta-steroid + A <=> 3-Oxo-delta1-steroid + AH2 (rxn15423; gapfilling)
3-Oxo-5alpha-steroid + A <=> 3-Oxo-delta1-steroid + AH2 (rxn15424; gapfilling)
Maltose + Protein N-pros-phosphohistidine => maltose-6-phosphate + Protein histidine (rxn15449; gapfilling)
H2O + Forssman hapten => Globoside + N-Acetyl-beta-D-galactosamine (rxn15450; gapfilling)
H2O + Globoside => Trihexosylceramide + N-Acetyl-beta-D-galactosamine (rxn15451; gapfilling)
beta-D-Glucose => Sucrose (rxn15452; gapfilling)
alpha-D-Glucose => Sucrose (rxn15453; gapfilling)
L-Inositol + Indole-3-acetyl-beta-1-D-glucose <=> beta-D-Glucose + Indole-3-acetyl-myo-inositol (rxn15456; gapfilling)
L-Inositol + Indole-3-acetyl-beta-1-D-glucose <=> Indole-3-acetyl-myo-inositol + alpha-D-Glucose (rxn15457; gapfilling)
UDP-glucose + DIMBOA <=> UDP + H+ + (2R)-2-beta-D-Glucopyranosyloxy-4-hydroxy-7-methoxy-(2H)-1,4-benzoxazin-3(4H)-one (rxn15476; gapfilling)
ATP + CoA + 3alpha,7alpha,12alpha-Trihydroxy-5beta-cholestanate => PPi + AMP + (25S)-3alpha,7alpha,12alpha-Trihydroxy-5beta-cholestan-26-oyl-CoA (rxn15477; gapfilling)
FAD + (25R)-3alpha,7alpha,12alpha-Trihydroxy-5beta-cholestan-26-oyl-CoA <=> FADH2 + 3alpha,7alpha,12alpha-Trihydroxy-5beta-cholest-24-enoyl-CoA (rxn15479; conditional)
FAD + (25S)-3alpha,7alpha,12alpha-Trihydroxy-5beta-cholestan-26-oyl-CoA <=> FADH2 + 3alpha,7alpha,12alpha-Trihydroxy-5beta-cholest-24-enoyl-CoA (rxn15480; conditional)
UDP-N-acetyl-D-galactosamine + GM3 <=> UDP + H+ + N-Acetyl-D-galactosaminyl-1,4-beta-N-acetylneuraminyl-2,3-alpha-D-galactosyl-1,4-beta-D-glucosylceramide (rxn15481; gapfilling)
H2O + GM2 => GA2 + N-Acetyl-alpha-neuraminate (rxn15485; conditional)
H2O + GM2 => GA2 + N-Acetyl-beta-neuraminate (rxn15486; conditional)
H2O + GD1a => GM1 + N-Acetyl-alpha-neuraminate (rxn15487; conditional)
H2O + GD1a => GM1 + N-Acetyl-beta-neuraminate (rxn15488; conditional)
TPP + (S)-2-Acetolactate <=> Pyruvate + 2-Hydroxyethyl-ThPP (rxn15491; conditional)
  requires: acetolactate synthase (EC 2.2.1.6)
H2O + Cyanoglycoside => beta-D-Glucose + Cyanohydrin (rxn15501; gapfilling)
H2O + Cyanoglycoside => Cyanohydrin + alpha-D-Glucose (rxn15502; gapfilling)
H+ + 4-(3-Methylbut-2-enyl)-L-tryptophan <=> H2O + Elymoclavine (rxn15512; gapfilling)
H2O + GQ1 => GT1b + N-Acetyl-alpha-neuraminate (rxn15515; gapfilling)
H2O + GQ1 => GT1b + N-Acetyl-beta-neuraminate (rxn15516; gapfilling)
H2O + GT1b => GD1b + N-Acetyl-alpha-neuraminate (rxn15517; conditional)
H2O + GT1b => GD1b + N-Acetyl-beta-neuraminate (rxn15518; conditional)
NADPH + Acetyl-CoA + H+ + Malonyl-CoA <=> 2 H2O + 2 NADP + 2 CoA + 2 CO2 + Higher fatty acid (rxn15527; conditional)
NADPH + 4 H+ + Methylmalonyl-CoA + Acyl-CoA => H2O + NADP + CoA + CO2 + Multi-methyl-branched acyl-CoA (rxn15528; conditional)
NADPH + 4 H+ + L-methylmalonyl-CoA + Acyl-CoA => H2O + NADP + CoA + CO2 + Multi-methyl-branched acyl-CoA (rxn15529; gapfilling)
NADH + NADPH + Acetyl-CoA + H+ + Malonyl-CoA <=> H2O + NAD + NADP + CoA + CO2 + Long-chain acyl-CoA (rxn15530; conditional)
Phosphate + Lacto-N-biose => D-Galactose 1-phosphate + N-Acetyl-beta-D-glucosamine (rxn15537; gapfilling)
2-Inosose => H2O + D-2,3-Diketo 4-deoxy-epi-inositol (rxn15544; gapfilling)
O2 + D-Mannitol => H2O2 + alpha-D-Mannose (rxn15547; gapfilling)
O2 + D-Mannitol => H2O2 + beta-D-Mannose (rxn15548; gapfilling)
Glycine + 2 A <=> CO2 + HCN + 2 AH2 (rxn15549; conditional)
Phosphate + Trehalose 6-phosphate => beta-D-Glucose 1-phosphate + alpha-D-Glucose 6-phosphate (rxn15550; gapfilling)
Phosphate + Trehalose 6-phosphate => beta-D-Glucose 1-phosphate + beta-D-Glucose 6-phosphate (rxn15551; gapfilling)
Phosphate + 1,3-beta-Glucan <=> Glucose-1-phosphate (rxn15555; conditional)
Phosphate + Cellulose <=> Glucose-1-phosphate (rxn15556; conditional)
GDP + Cellulose <=> GDP-glucose (rxn15559; conditional)
Phosphate + Maltose => beta-D-Glucose 1-phosphate + alpha-D-Glucose (rxn15560; gapfilling)
ADPglucose <=> ADP + Amylose (rxn15562; conditional)
Phosphate + Amylose <=> Glucose-1-phosphate (rxn15563; conditional)
Sucrose <=> D-Fructose + Amylose (rxn15565; conditional)
Phosphate + CELB => Glucose-1-phosphate + beta-D-Glucose (rxn15566; gapfilling)
Phosphate + CELB => Glucose-1-phosphate + alpha-D-Glucose (rxn15567; gapfilling)
H2O + 2 Glucose-1-phosphate => 2 Phosphate + Maltose (rxn15568; conditional)
Sucrose <=> D-Fructose + Dextran (rxn15569; conditional)
UDP-galactose + beta-D-Glucose <=> UDP + H+ + LACT (rxn15570; gapfilling)
UDP-galactose + alpha-D-Glucose <=> UDP + H+ + LACT (rxn15571; gapfilling)
Amylose + alpha-D-Glucose <=> Maltose (rxn15572; gapfilling)
UDPgalacturonate <=> UDP + Pectate (rxn15573; conditional)
beta-D-Mannosylphosphodecaprenol <=> Decaprenol phosphate + 1,6-alpha-D-Mannosyloligosaccharide (rxn15574; conditional)
H2O + Cellulose <=> beta-D-Glucose (rxn15575; conditional)
H2O + 1,3-beta-Glucan <=> alpha-D-Glucose (rxn15576; conditional)
H2O + Brachiose => 2 alpha-D-Glucose (rxn15577; conditional)
H2O + LACT => beta D-Galactose + alpha-D-Glucose (rxn15582; conditional)
  requires: beta-galactosidase (EC 3.2.1.23)
H2O + 6-Phosphosucrose => alpha-D-Glucose 6-phosphate + beta-D-Fructose (rxn15584; conditional)
H2O + CELB => 2 alpha-D-Glucose (rxn15585; conditional)
H2O + LACT => beta-D-Glucose + beta D-Galactose (rxn15588; gapfilling)
H2O + Dextrin => Amylose + alpha-D-Glucose (rxn15590; conditional)
Dextrin => Maltose + Amylose (rxn15591; conditional)
Amylose => Dextran (rxn15593; conditional)
Phosphate + Dextrin => Glucose-1-phosphate + Amylose (rxn15594; conditional)
Amylose => Dextrin (rxn15595; conditional)
H2O + Dextrin <=> alpha-D-Glucose (rxn15596; conditional)
H2O + 2 Cellulose <=> CELB (rxn15597; conditional)
H2O + Pectate <=> D-Galacturonate (rxn15598; conditional)
H2O + Pectate <=> galacturonate (rxn15599; conditional)
H2O + 1,3-beta-Glucan <=> beta-D-Glucose (rxn15603; conditional)
GLUM => H2O + Chitosan (rxn15605; conditional)
beta-D-Glucosamine => H2O + Chitosan (rxn15606; conditional)
TPP + Sedoheptulose7-phosphate <=> 2-(1,2-Dihydroxyethyl)-TPP + alpha-D-Ribose 5-phosphate (rxn15640; gapfilling)
NADP + beta D-Galactose <=> NADPH + H+ + D-Galactonolactone (rxn15654; gapfilling)
NADP + alpha-D-Galactose <=> NADPH + H+ + D-Galactonolactone (rxn15655; gapfilling)
NAD + D-Mannitol <=> NADH + H+ + alpha-D-Mannose (rxn15658; conditional)
NAD + D-Mannitol <=> NADH + H+ + beta-D-Mannose (rxn15659; gapfilling)
NADP + D-Lactaldehyde <=> NADPH + H+ + 2-Oxopropanal (rxn15660; gapfilling)
NADPH + H+ + C15602 <=> NADP + p-Hydroquinone (rxn15674; conditional)
15-cis-Phytoene => 4 H+ + 9,9'-Di-cis-zeta-carotene (rxn15681; conditional)
9,9'-Di-cis-zeta-carotene + 2 C15602 <=> 7,9,7',9'-Tetra-cis-lycopene + 2 p-Hydroquinone (rxn15682; conditional)
2 H+ + gamma-Carotene => 1',2'-Dihydro-gamma-carotene (rxn15687; gapfilling)
gamma-Carotene => 2 H+ + 1',2'-Dihydrochlorobactene (rxn15688; gapfilling)
H2O + Fructoselysine 6-phosphate <=> L-Lysine + alpha-D-Glucose 6-phosphate (rxn15721; conditional)
H2O + Fructoselysine 6-phosphate <=> D-Lysine + alpha-D-Glucose 6-phosphate (rxn15722; conditional)
H2O + Fructoselysine 6-phosphate <=> L-Lysine + beta-D-Glucose 6-phosphate (rxn15723; conditional)
H2O + Fructoselysine 6-phosphate <=> D-Lysine + beta-D-Glucose 6-phosphate (rxn15724; conditional)
NAD + (R)-2-Hydroxyglutarate <=> NADH + 2-Oxoglutarate + H+ (rxn15726; conditional)
  requires: phosphoglycerate dehydrogenase (EC 1.1.1.95)
Acyl phosphate + alpha-D-Glucose => Carboxylic acid + alpha-D-Glucose 6-phosphate (rxn15729; gapfilling)
beta-D-Glucose + Acyl phosphate => Carboxylic acid + beta-D-Glucose 6-phosphate (rxn15730; gapfilling)
Acyl phosphate + alpha-D-Mannose => Carboxylic acid + D-mannose-6-phosphate (rxn15731; gapfilling)
beta-D-Mannose + Acyl phosphate => Carboxylic acid + D-mannose-6-phosphate (rxn15732; gapfilling)
D-Fructose + Acyl phosphate => Carboxylic acid + beta-D-Fructose 6-phosphate (rxn15733; gapfilling)
beta-D-Glucose + Phosphoramidate => NH3 + Glucose-1-phosphate (rxn15740; gapfilling)
Phosphoramidate + alpha-D-Glucose => NH3 + Glucose-1-phosphate (rxn15741; gapfilling)
S-Adenosyl-L-methionine + L-Tryptophan => S-Adenosyl-homocysteine + H+ + L-2-Methyltryptophan (rxn15744; conditional)
H2O + N-Acetyl-4-O-acetylneuraminate => Acetate + H+ + N-Acetyl-alpha-neuraminate (rxn15759; gapfilling)
H2O + N-Acetyl-4-O-acetylneuraminate => Acetate + H+ + N-Acetyl-beta-neuraminate (rxn15760; gapfilling)
H2O + N-Acetyl-9-O-acetylneuraminate => Acetate + H+ + N-Acetyl-alpha-neuraminate (rxn15761; gapfilling)
H2O + N-Acetyl-9-O-acetylneuraminate => Acetate + H+ + N-Acetyl-beta-neuraminate (rxn15762; gapfilling)
L-Cysteine + IAOx N-oxide <=> H2O + S-(Indolylmethylthiohydroximoyl)-L-cysteine (rxn15764; gapfilling)
Glycerone-phosphate + L-Aspartate4-semialdehyde => 2 H2O + Phosphate + H+ + 3,4-AHBA (rxn15774; gapfilling)
GSH + S <=> S-Sulfanylglutathione (rxn15776; conditional)
  requires: sulfur dioxygenase (EC 1.13.11.18)
NADP + 2-Dehydro-D-galactonate <=> NADPH + H+ + 2,5-diketo-D-gluconate (rxn15833; gapfilling)
NADP + L-Idonate <=> NADPH + H+ + 2-Dehydro-D-galactonate (rxn15834; gapfilling)
NADP + L-Idonate <=> NADPH + H+ + 2-Dehydro-D-gluconate (rxn15835; gapfilling)
GDP-mannose + beta-D-Fructose 6-phosphate <=> GDP + H+ + Mannosylfructose 6-phosphate (rxn15878; gapfilling)
ATP + N-Acetyl-beta-D-galactosamine => ADP + H+ + N-Acetyl-D-galactosamine 1-phosphate (rxn15881; gapfilling)
ATP + N-Acetyl-beta-D-glucosamine => ADP + H+ + N-Acetyl-alpha-D-glucosamine 1-phosphate (rxn15882; gapfilling)
H+ + C-132-Carboxypyropheophorbide a => CO2 + Pyropheophorbide a (rxn15885; conditional)
UDP-L-arabinose <=> UDP-L-arabinofuranose (rxn15898; conditional)
ATP + H+ + Gentamicin A => PPi + 2''-Adenylylgentamicin A (rxn15917; conditional)
H2O + O2 + N1-Acetylspermidine => H2O2 + Putrescine + 3-Acetamidopropanal (rxn15944; conditional)
  requires: non-specific polyamine oxidase (EC 1.5.3.17)
Methanophenazine + H2 <=> Dihydromethanophenazine (rxn15961; conditional)
  requires: Methanosarcina-phenazine hydrogenase (EC 1.12.98.3)
3-Phosphoglycerate => D-fructose-1,6-bisphosphate (rxn15965; gapfilling)
3-Phosphoglycerate => beta-D-Fructose 1,6-bisphosphate (rxn15966; gapfilling)
CO2 + 3 H+ + 2 e- <=> H2O + CO (rxn16153; conditional)
CoA + CO2 + H+ + 2 e- + Methylcorrinoid <=> H2O + Acetyl-CoA + Corrinoid (rxn16164; conditional)
Quinate + C15602 <=> 5-Dehydroquinate + p-Hydroquinone (rxn16165; conditional)
  requires: quinate dehydrogenase (quinone) (EC 1.1.5.8)
H+ + Methylmercury <=> Hg2+ + Methane (rxn16180; conditional)
Landomycin J => Landomycin B (rxn16202; gapfilling)
Landomycin B => Landomycin A (rxn16203; gapfilling)
O2 + 2-Oxoglutarate + L-Arginine => CO2 + Succinate + beta-Hydroxyarginine (rxn16204; conditional)
ATP + 2 CTP + tRNA precursor <=> 3 PPi + tRNA with a 3' CCA end (rxn16219; conditional)
CTP + tRNA precursor <=> PPi + tRNA with a 3' cytidine (rxn16220; conditional)
CTP + tRNA with a 3' cytidine => PPi + tRNA with a 3' CC end (rxn16221; conditional)
ATP + tRNA with a 3' CC end => PPi + tRNA with a 3' CCA end (rxn16223; conditional)
Fe+3 + Apoferritin <=> Ferritin (rxn16259; gapfilling)
UDPglucuronate + Aglycon <=> UDP + Acceptor beta-D-glucuronoside (rxn16265; conditional)
2 NO + Menaquinol <=> H2O + Nitrous oxide + mql7 (rxn16282; conditional)
H2O + NAD + Glucuronate <=> NADH + 2 H+ + Glucarate (rxn16284; gapfilling)
H2O + NAD + beta-D-Glucuronic acid <=> NADH + 2 H+ + Glucarate (rxn16285; gapfilling)
ATP + Acetate + ACP => PPi + AMP + Acetyl-ACP (rxn16317; conditional)
Ethanol + Q <=> Acetaldehyde + QH2 (rxn16323; conditional)
  requires: alcohol dehydrogenase (quinone) (EC 1.1.5.5)
Formate + A <=> CO2 + AH2 (rxn16325; conditional)
  requires: formate dehydrogenase (acceptor) (EC 1.1.99.33)
Oxalate + 2 Oxidizedferredoxin => 2 CO2 + 2 Reducedferredoxin (rxn16328; conditional)
H+ + Indole-3-carboxylate => CO2 + indol (rxn16330; gapfilling)
Succinate + mql7 <=> Fumarate + Menaquinol (rxn16332; gapfilling)
O2 + 2 Menaquinol => 2 H2O + 2 mql7 (rxn16334; conditional)
  requires: menaquinol oxidase (H+-transporting) (EC 1.10.3.12)
H2O + D-Amino acid + C15602 <=> NH3 + 2-Oxo acid + p-Hydroquinone (rxn16335; conditional)
Formate + C15602 <=> CO2 + p-Hydroquinone (rxn16336; conditional)
  requires: formate dehydrogenase-N (EC 1.1.5.6)
Nitrate + p-Hydroquinone <=> H2O + Nitrite + C15602 (rxn16339; conditional)
2 H+ + trdox + 2 Reducedferredoxin <=> trdrd + 2 Oxidizedferredoxin (rxn16344; conditional)
O2 + 2 QH2 => 2 H2O + 2 Q (rxn16346; conditional)
  requires: ubiquinol oxidase (H+-transporting) (EC 1.10.3.10) OR ubiquinol oxidase (EC 1.10.3.11)
H2O2 + 2 H+ + HBr + RH <=> 2 H2O + RBr (rxn16347; conditional)
  requires: bromide peroxidase (EC 1.11.1.18)
H2O2 + H+ + RH <=> H2O + ROH (rxn16349; conditional)
  requires: unspecific peroxygenase (EC 1.11.2.1)
NAD + 2 Oxidizedferredoxin + 2 H2 => NADH + 3 H+ + 2 Reducedferredoxin (rxn16350; conditional)
  requires: hydrogenase (NAD+, ferredoxin) (EC 1.12.1.4)
O2 + 2-Oxoglutarate + Protein N6,N6-dimethyl-L-lysine => CO2 + Succinate + Formaldehyde + Protein N6-methyl-L-lysine (rxn16352; conditional)
O2 + 2-Oxoglutarate + Protein N6-methyl-L-lysine => CO2 + Succinate + Formaldehyde + Protein lysine (rxn16353; conditional)
O2 + NH3 + AH2 <=> H2O + Hydroxylamine + A (rxn16361; conditional)
NADP + L-Tyrosine + I- <=> NADPH + 3-Iodo-L-tyrosine (rxn16362; conditional)
NADP + I- + 3-Iodo-L-tyrosine <=> NADPH + L-Diiodotyrosine (rxn16363; conditional)
S-Adenosyl-L-methionine + I- <=> S-Adenosyl-homocysteine + Methyl iodide (rxn16364; conditional)
NAD + CoA + (R)-Acetoin <=> NADH + Acetyl-CoA + H+ + Acetaldehyde (rxn16365; gapfilling)
Acetyl-CoA + H+ + Malonyl-CoA => CoA + CO2 + Acetoacetyl-CoA (rxn16368; conditional)
Benzoyl-CoA + Phenylcarbinol => CoA + Benzyl benzoate (rxn16369; conditional)
Sulfite + phosphoserine => Phosphate + L-Cysteate (rxn16371; gapfilling)
Spermidine + S-Adenosylmethioninamine <=> 2 H+ + 5-Methylthioadenosine + Thermospermine (rxn16372; conditional)
H2O + DPG <=> Phosphate + 2-Phospho-D-glycerate (rxn16373; conditional)
H+ + SALC => CO2 + Phenol (rxn16381; gapfilling)
H2O2 + 2 L-Ascorbate => 2 H2O + 2 H+ + 2 Ascorbate radical (rxn16382; conditional)
  requires: L-ascorbate peroxidase (EC 1.11.1.11)
NADPH + 2 Fe+3 => NADP + H+ + 2 Fe+2 (rxn16383; conditional)
H2O + 2 NAD + (R)-2,3-Dihydroxypropane-1-sulfonate <=> 2 NADH + 3 H+ + (2R)-3-Sulfolactate (rxn16387; conditional)
  requires: sulfopropanediol 3-dehydrogenase (EC 1.1.1.308)
D-glucose-6-phosphate + Coenzyme F420 <=> Reduced coenzyme F420 + 6-phospho-D-glucono-1-5-lactone (rxn16392; conditional)
  requires: glucose-6-phosphate dehydrogenase (coenzyme-F420) (EC 1.1.98.2)
Coenzyme F420 + alpha-D-Glucose 6-phosphate <=> Reduced coenzyme F420 + 6-phospho-D-glucono-1-5-lactone (rxn16393; gapfilling)
Coenzyme F420 + beta-D-Glucose 6-phosphate <=> Reduced coenzyme F420 + 6-phospho-D-glucono-1-5-lactone (rxn16394; gapfilling)
L-Sorbose + A <=> AH2 + L-Sorbosone (rxn16395; conditional)
  requires: L-sorbose 1-dehydrogenase (EC 1.1.99.32)
Ethanol + N,N-Dimethyl-4-nitrosoaniline <=> Acetaldehyde + 4-(Hydroxylamino)-N,N-dimethylaniline (rxn16396; conditional)
  requires: NDMA-dependent alcohol dehydrogenase (EC 1.1.99.36)
Methanol + N,N-Dimethyl-4-nitrosoaniline <=> Formaldehyde + 4-(Hydroxylamino)-N,N-dimethylaniline (rxn16397; conditional)
  requires: NDMA-dependent methanol dehydrogenase (EC 1.1.99.37)
NADPH + O2 + H+ + Benzoyl-CoA => H2O + NADP + 2,3-Dihydro-2,3-dihydroxybenzoyl-CoA (rxn16399; conditional)
NADP + CoA + Sulfoacetaldehyde <=> NADPH + H+ + Sulfoacetyl-CoA (rxn16401; conditional)
FMN + 2-amino-2-deoxyisochorismic acid => H+ + FMNH2 + 3-(1-Carboxyvinyloxy)anthranilate (rxn16403; conditional)
O2 + 7-Chloro-L-tryptophan => H2O2 + 2-Imino-3-(7-chloroindol-3-yl)propanoate (rxn16404; gapfilling)
H2O2 + H+ + Cl- <=> H2O + Hypochlorous acid (rxn16408; conditional)
  requires: myeloperoxidase (EC 1.11.2.2)
O2 + 4 2-Imino-3-(7-chloroindol-3-yl)propanoate => 2 H2O + 2 NH3 + 2 H+ + 2 3,4-Bis(7-chloroindol-3-yl)pyrrole-2,5-dicarboxylate (rxn16410; conditional)
4 NADH + 4 O2 + 6 H+ + 3,4-Bis(7-chloroindol-3-yl)pyrrole-2,5-dicarboxylate => 6 H2O + 4 NAD + 2 CO2 + Dichloroarcyriaflavin A (rxn16411; conditional)
O2 + L-Tryptophan + H+ + Cl- + FADH2 <=> 2 H2O + FAD + 7-Chloro-L-tryptophan (rxn16414; conditional)
O2 + 2-Oxoglutarate + L-Proline => CO2 + Succinate + cis-3-Hydroxy-L-proline (rxn16416; conditional)
NADPH + O2 + L-Tryptophan => H2O + NADP + N-Hydroxy-L-tryptophan (rxn16426; conditional)
NADPH + O2 + H+ + N-Hydroxy-L-tryptophan => H2O + NADP + N,N-Dihydroxy-L-tryptophan (rxn16427; conditional)
H+ + N,N-Dihydroxy-L-tryptophan => H2O + CO2 + 3-Indoleacetaldoxime (rxn16428; conditional)
O2 + 2 H+ + Progesterone + Reducedferredoxin => H2O + Oxidizedferredoxin + 15beta-Hydroxyprogesterone (rxn16430; conditional)
ATP + D-Alanine + D-Lactate => ADP + Phosphate + D-Alanyl-(R)-lactate (rxn16431; conditional)
ATP + D-Aspartate + [beta-GlcNAc-(1->4)-Mur2Ac(oyl-L-Ala-gamma-D-Glu-L-Lys-D-Ala-D-Ala)]n <=> ADP + Phosphate + H+ + [beta-GlcNAc-(1->4)-Mur2Ac(oyl-L-Ala-gamma-D-Glu-6-N-(beta-D-Asp)-L-Lys-D-Ala-D-Ala)]n (rxn16433; gapfilling)
ATP + L-Cysteine + 1-O-(2-Amino-2-deoxy-alpha-D-glucopyranosyl)-1D-myo-inositol => PPi + AMP + 1-O-[2-(L-Cysteinamido)-2-deoxy-alpha-D-glucopyranosyl]-1D-myo-inositol (rxn16434; conditional)
ATP + L-Aspartate + [L-Asp(4-L-Arg)]n <=> ADP + Phosphate + H+ + [L-Asp(4-L-Arg)]n-L-Asp (rxn16435; conditional)
ATP + L-Arginine + [L-Asp(4-L-Arg)]n-L-Asp <=> ADP + Phosphate + H+ + [L-Asp(4-L-Arg)]n+1 (rxn16436; conditional)
ATP + D-Alanine + D-Serine => ADP + Phosphate + H+ + D-Alanyl-D-serine (rxn16437; conditional)
ATP + UDP-N-acetylmuramoyl-L-alanyl-D-glutamate + D-Lysine => ADP + Phosphate + H+ + UDP-N-acetylmuramoyl-L-alanyl-D-glutamyl-D-lysine (rxn16438; conditional)
ATP + L-Lysine + [tRNA(Ile2)]-cytidine34 => H2O + PPi + AMP + [tRNA(Ile2)]-lysidine34 (rxn16439; conditional)
H2O + ATP + L-Glutamine + Cobyrinate => ADP + Phosphate + L-Glutamate + H+ + Cobyrinate c-monamide (rxn16440; conditional)
H2O + ATP + L-Glutamine + Cobyrinate c-monamide => ADP + Phosphate + L-Glutamate + 2 H+ + Cob(II)yrinate diamide (rxn16441; conditional)
Farnesyldiphosphate => PPi + (-)-alpha-Gurjunene (rxn16448; conditional)
2 S-Adenosyl-L-methionine + Tricetin <=> 2 S-Adenosyl-homocysteine + 2 H+ + Tricin (rxn16453; conditional)
S-Adenosyl-L-methionine + Tricetin <=> S-Adenosyl-homocysteine + H+ + 3'-O-Methyltricetin (rxn16454; conditional)
S-Adenosyl-L-methionine + 3'-O-Methyltricetin <=> S-Adenosyl-homocysteine + H+ + Tricin (rxn16455; conditional)
Farnesyldiphosphate => PPi + (+)-Cubenene (rxn16457; conditional)
H2O + Farnesyldiphosphate => PPi + (+)-Epicubenol (rxn16459; conditional)
3 H+ + 3 Malonyl-CoA + Benzoyl-CoA => 4 CoA + 4 CO2 + 3,5-Dihydroxybiphenyl (rxn16463; conditional)
Acetyl-CoA + 3-Hexenol => CoA + (Z)-3-Hexen-1-ol acetate (rxn16473; conditional)
UDP-N-acetylglucosamine + Inositol 3-phosphate <=> UDP + H+ + 1-O-(2-Acetamido-2-deoxy-alpha-D-glucopyranosyl)-1D-myo-inositol 3-phosphate (rxn16478; conditional)
S-Adenosyl-L-methionine + F- <=> L-Methionine + 5'-Deoxy-5'-fluoroadenosine (rxn16481; conditional)
L-Tryptophan + DMAPP => PPi + 7-(3-Methylbut-2-enyl)-L-tryptophan (rxn16482; conditional)
S-Adenosyl-L-methionine + Cl- <=> L-Methionine + 5-Deoxy-5-chloroadenosine (rxn16483; gapfilling)
H2O + ATP + 1,6-Anhydro-N-acetyl-beta-muramate <=> ADP + H+ + N-Acetyl-beta-muramate 6-phosphate (rxn16484; conditional)
UDP-glucose + di-trans,poly-cis-Undecaprenyl phosphate <=> UMP + alpha-D-Glucopyranosyl-diphospho-ditrans,octacis-undecaprenol (rxn16485; conditional)
UDP-xylose + 3-O-alpha-D-Mannopyranosyl-alpha-D-mannopyranose => H+ + UMP + 3-O-(6-O-alpha-D-Xylosylphospho-alpha-D-mannopyranosyl)-alpha-D-mannopyranose (rxn16486; conditional)
zeta-Carotene + 2 A <=> Lycopene + 2 AH2 (rxn16502; conditional)
H2O + H+ + 5-Methylthioadenosine => NH3 + 5'-S-Methyl-5'-thioinosine (rxn16503; conditional)
3-Phosphoglycerate + NDP-glucose <=> NDP + 2-O-(alpha-D-Glucopyranosyl)-3-phospho-D-glycerate (rxn16506; conditional)
H2O + 2-O-(alpha-D-Glucopyranosyl)-3-phospho-D-glycerate <=> Phosphate + 2-O-(alpha-D-Glucopyranosyl)-D-glycerate (rxn16507; conditional)
Glycerate + ADPglucose <=> ADP + H+ + 2-O-(alpha-D-Glucopyranosyl)-D-glycerate (rxn16508; conditional)
GDP-mannose + Glycerate <=> GDP + H+ + alpha-Mannosylglycerate (rxn16509; conditional)
GDP-mannose + 2-O-(alpha-D-Glucopyranosyl)-3-phospho-D-glycerate <=> GDP + H+ + 2-O-[2-O-(alpha-D-Mannopyranosyl)-alpha-D-glucopyranosyl]-3-phospho-D-glycerate (rxn16510; conditional)
Phosphate + 5'-S-Methyl-5'-thioinosine <=> HYXN + methylthioribose-1-phosphate (rxn16511; conditional)
H2O + [Protein]-3-O-(N-acetyl-D-glucosaminyl)-L-serine => N-Acetyl-D-glucosamine + [Protein]-L-serine (rxn16515; conditional)
H2O + [Protein]-3-O-(N-acetyl-D-glucosaminyl)-L-serine => N-Acetyl-beta-D-glucosamine + [Protein]-L-serine (rxn16516; gapfilling)
H2O + [Protein]-3-O-(N-acetyl-D-glucosaminyl)-L-threonine => N-Acetyl-D-glucosamine + [Protein]-L-threonine (rxn16517; conditional)
H2O + [Protein]-3-O-(N-acetyl-D-glucosaminyl)-L-threonine => N-Acetyl-beta-D-glucosamine + [Protein]-L-threonine (rxn16518; gapfilling)
UDP-N-acetylglucosamine + [Protein]-L-serine <=> UDP + H+ + [Protein]-3-O-(N-acetyl-D-glucosaminyl)-L-serine (rxn16520; conditional)
UDP-N-acetylglucosamine + [Protein]-L-threonine <=> UDP + H+ + [Protein]-3-O-(N-acetyl-D-glucosaminyl)-L-threonine (rxn16521; conditional)
S-Adenosyl-L-methionine + Tricin <=> S-Adenosyl-homocysteine + H+ + 3',4',5'-O-Trimethyltricetin (rxn16522; conditional)
3 S-Adenosyl-L-methionine + Tricetin <=> 3 S-Adenosyl-homocysteine + 3 H+ + 3',4',5'-O-Trimethyltricetin (rxn16523; conditional)
Terpentedienyl diphosphate => PPi + Terpentetriene (rxn16528; conditional)
Geranylgeranyl diphosphate => PPi + Elisabethatriene (rxn16529; conditional)
4 FAD + Dehydrosqualene => 4 FADH2 + 4,4'-Diapolycopene (rxn16536; conditional)
15-cis-Phytoene + 3 A <=> Neurosporene + 3 AH2 (rxn16537; conditional)
15-cis-Phytoene + 2 A <=> zeta-Carotene + 2 AH2 (rxn16539; conditional)
1,5-Anhydro-D-fructose => H2O + 1,5-Anhydro-4-deoxy-D-glycero-hex-3-en-2-ulose (rxn16540; conditional)
1,5-Anhydro-4-deoxy-D-glycero-hex-3-en-2-ulose <=> 2-Hydroxy-2-(hydroxymethyl)-2H-pyran-3(6H)-one (rxn16541; conditional)
1,5-Anhydro-D-fructose => H2O + 2-Hydroxy-2-(hydroxymethyl)-2H-pyran-3(6H)-one (rxn16542; conditional)
15-cis-Phytoene + 5 A <=> 5 AH2 + 3,4-Dehydrolycopene (rxn16549; conditional)
1,5-Anhydro-4-deoxy-D-glycero-hex-3-en-2-ulose <=> 1,5-Anhydro-4-deoxy-D-glycero-hex-1-en-3-ulose (rxn16551; conditional)
trans-2,3-dihydro-3-hydroxyanthranilic acid <=> (1R,6S)-6-Amino-5-oxocyclohex-2-ene-1-carboxylate (rxn16553; conditional)
Geranylgeranyl diphosphate => Terpentedienyl diphosphate (rxn16560; conditional)
Geranylgeranyl diphosphate => Halima-5(6),13-dien-15-yl diphosphate (rxn16561; conditional)
15-cis-Phytoene + 4 A <=> Lycopene + 4 AH2 (rxn16562; conditional)
Homocitrate <=> Homoisocitrate (rxn16566; conditional)
H2O + 2 [L-Asp(4-L-Arg)]n+1 <=> [L-Asp(4-L-Arg)]n + L-Asp(4-L-Arg) (rxn16568; conditional)
ATP + H+ + Molybdopterin <=> PPi + Adenylated molybdopterin (rxn16574; conditional)
2 O2 + 2 AH2 + 4,4'-Diaponeurosporene <=> 3 H2O + 2 A + 4,4'-Diaponeurosporen-4-al (rxn16575; gapfilling)
O2 + AH2 + 4,4'-Diaponeurosporen-4-al <=> H2O + A + 4,4'-Diaponeurosporenic acid (rxn16576; gapfilling)
UDPglucuronate + D-Man-alpha-(1->3)-D-Glc-beta-(1->4)-D-Glc-alpha-1-diphospho-ditrans,octacis-undecaprenol <=> UDP + H+ + D-GlcA-beta-(1->2)-D-Man-alpha-(1->3)-D-Glc-beta-(1->4)-D-Glc-alpha-1-diphospho-ditrans,octacis-undecaprenol (rxn16580; conditional)
GDP-mannose + D-Glc-beta-(1->4)-Glc-alpha-1-diphospho-ditrans,octacis-undecaprenol <=> GDP + H+ + D-Man-alpha-(1->3)-D-Glc-beta-(1->4)-D-Glc-alpha-1-diphospho-ditrans,octacis-undecaprenol (rxn16581; conditional)
GDP-mannose + D-GlcA-beta-(1->2)-D-Man-alpha-(1->3)-D-Glc-beta-(1->4)-D-Glc-alpha-1-diphospho-ditrans,octacis-undecaprenol <=> GDP + H+ + D-Man-beta-(1->4)-GlcA-beta-(1->2)-D-Man-alpha-(1->3)-D-Glc-beta-(1->4)-D-Glc-alpha-1-diphospho-ditrans,octacis-undecaprenol (rxn16582; conditional)
H+ + Molybdate + Adenylated molybdopterin => H2O + AMP + Molybdoenzyme molybdenum cofactor (rxn16583; conditional)
L-Ascorbate + Fe+3 => 2 H+ + Ascorbate radical + Fe+2 (rxn16587; gapfilling)
H2O2 + Fatty acid <=> H2O + 2-Hydroxy fatty acid (rxn16588; conditional)
  requires: fatty-acid peroxygenase (EC 1.11.2.4)
H2O2 + Fatty acid <=> H2O + 3-Hydroxy fatty acid (rxn16589; conditional)
  requires: fatty-acid peroxygenase (EC 1.11.2.4)
Cyclic secondary alcohol + C15602 <=> Cyclic ketone + p-Hydroquinone (rxn16590; conditional)
  requires: cyclic alcohol dehydrogenase (quinone) (EC 1.1.5.7)
FAD + 4,4'-Diapo-zeta-carotene <=> FADH2 + 4,4'-Diaponeurosporene (rxn16593; conditional)
NADP + Reduced coenzyme F420 <=> NADPH + H+ + Coenzyme F420 (rxn16596; conditional)
3 Nitrite => H2O + H+ + Nitrate + 2 NO (rxn16597; gapfilling)
Phosphate + GDP-glucose => GDP + H+ + Glucose-1-phosphate (rxn16598; gapfilling)
UDP-L-rhamnose + Soyasaponin III <=> UDP + H+ + Soyasaponin I (rxn16600; conditional)
Phosphoenolpyruvate + D-Man-beta-(1->4)-GlcA-beta-(1->2)-D-Man-alpha-(1->3)-D-Glc-beta-(1->4)-D-Glc-alpha-1-diphospho-ditrans,octacis-undecaprenol => Phosphate + 4,6-CH3(COO-)C-D-Man-beta-(1->4)-D-GlcA-beta-(1->2)-D-Man-alpha-(1->3)-D-Glc-beta-(1->4)-D-Glc-alpha-1-diphospho-ditrans,octacis-undecaprenol (rxn16604; gapfilling)
CMP-KDO + alpha-Kdo-(2->8)-alpha-Kdo-(2->4)-alpha-Kdo-(2->6)-lipid IVA => CMP + H+ + alpha-Kdo-(2->8)-[alpha-Kdo-(2->4)]-alpha-Kdo-(2->4)-alpha-Kdo-(2->6)-lipid IVA (rxn16608; conditional)
Lipid IV(A) + Undecaprenyl phosphate alpha-L-Ara4N <=> di-trans,poly-cis-Undecaprenyl phosphate + Lipid IIA (rxn16615; conditional)
kdo2-lipid iva + Undecaprenyl phosphate alpha-L-Ara4N <=> di-trans,poly-cis-Undecaprenyl phosphate + alpha-Kdo-(2->4)-alpha-Kdo-(2->6)-[4-P-L-Ara4N]-lipid IVA (rxn16616; conditional)
kdo2-lipid a + Undecaprenyl phosphate alpha-L-Ara4N <=> di-trans,poly-cis-Undecaprenyl phosphate + alpha-Kdo-(2->4)-alpha-Kdo-(2->6)-[4-P-L-Ara4N]-lipid A (rxn16623; conditional)
O2 + 2-Oxoglutarate + 2 H+ => H2O + 3 CO2 + Ethylene (rxn16626; conditional)
O2 + 2-Oxoglutarate + L-Arginine => H2O + CO2 + Succinate + H+ + 1-Pyrroline-5-carboxylate + Guanidine (rxn16627; conditional)
H2O + 2 Cytochrome c3+ + Arsenite <=> H+ + 2 Cytochrome c2+ + Arsenate (rxn16629; conditional)
N-Acetyl-alpha-neuraminate <=> N-Acetyl-beta-neuraminate (rxn16638; conditional)
O2 + FMNH2 + Triglycollamic acid => H2O + Glyoxalate + FMN + Iminodiacetate (rxn16639; conditional)
O2 + Linolenate => (9R,10E,12Z,15Z)-9-Hydroperoxyoctadeca-10,12,15-trienoate (rxn16651; conditional)
  requires: linolenate 9R-lipoxygenase (EC 1.13.11.61)
NADPH + O2 + H+ + Pentalen-13-ol => 2 H2O + NADP + Pentalen-13-al (rxn16654; conditional)
S-Adenosyl-L-methionine + Mycinamicin III <=> S-Adenosyl-homocysteine + H+ + Mycinamicin IV (rxn16664; conditional)
2-Oxoglutarate + dTDP-3-amino-3,6-dideoxy-alpha-D-galactopyranose <=> L-Glutamate + dTDP-3-dehydro-6-deoxy-alpha-D-galactopyranose (rxn16665; conditional)
H2O + beta-D-4-Deoxy-delta4-GlcA-(1->4)-beta-D-Glc-(1->4)-alpha-L-Rha-(1->3)-beta-D-Glc <=> 5-Dehydro-4-deoxy-D-glucuronate + beta-D-Glc-(1->4)-alpha-L-Rha-(1->3)-beta-D-Glc (rxn16672; conditional)

These steps belong to the pathway Other reactions. (part 17 of 37)